Visualization of resulting networks from Min-cut on the pathway of AD
Disease Pathway Cut for Multi-Target drugs. Sunjoo Bang, et al. BMC Bioinformatics. 2019;20:74. PMC6483058, Fig. 4

Visualization of resulting networks from Min-cut on the pathway of AD. a AD pathway network constructed with gene-gene interactions in the AD pathway (solid line) and directed PPI (dotted line). b Results of CTGs by Min-cut

Possible Homo sapiens genes, matched automatically to the figure's text: APP, CASP3, NOS1, RTN3, RTN4, HSD17B10, UQCRC1, NAE1, IDE, PPP3R1, LRP1, CAPN2, PLCB3, CALM3, BID, CAPN1, CASP9, ADAM17, TNF, ITPR3, MAPK3, ATF6, MT-CO1, APAF1, CASP7, GNAQ, PLCB1, FADD, FAS, PLCB2, GRIN1, GRIN2D, BAD, SNCA, APOE, CALML6, LPL, MAPT, CALM1, PPP3CA, APBB1, CYCS, GSK3B, BACE1, CDK5R1, GAPDH, EIF2AK3, COX5A, CASP8, PSEN2, CDK5, TNFRSF1A, NCSTN, ERN1, PAF1, GRIN2B, ITPR1
